PHF2: pathway-derived functional interactions
Reactome functional interaction network. Organism: Homo sapiens.

PHF2 is functionally linked, without direction, to [same complex] ARID5B.